MNXR154907: Generic Human Biomass Reaction

Reaction: 20.650823 ADP (MNXM40333) [side 1] + 20.650823 phosphate (MNXM9) [side 1] = BIOMASS [side 1] + 0.053446 UTP (MNXM1101474) [side 1] + 0.036117 GTP (MNXM1103553) [side 1] + 0.039036 CTP (MNXM1103718) [side 1] + 0.023315 Phosphatidylinositol (homo sapiens) (MNXM1104079) [side 1] + 0.505626 L-alanine (MNXM1105732) [side 1] + 0.545544 L-leucine (MNXM1106761) [side 1] + 0.002914 Phosphatidylglycerol (homo sapiens) (MNXM1107653) [side 1] + 0.126406 L-histidine (MNXM1107769) [side 1] + 0.279425 L-asparagine (MNXM1107821) [side 1] + 0.005829 Phosphatidylserine (homo sapiens) (MNXM1108034) [side 1] + 0.412484 L-proline (MNXM114) [side 1] + 0.055374 phosphatidylethanolamine (MNXM115) [side 1] + 0.275194 D-glucose 6-phosphate (MNXM1364111) [side 1] + 0.592114 L-lysine (MNXM1364268) [side 1] + 0.352607 L-aspartate (MNXM1364497) [side 1] + 0.31269 L-threonine (MNXM142) [side 1] + 0.352607 L-valine (MNXM199) [side 1] + 0.013183 dATP (MNXM286) [side 2] + 0.538891 glycine (MNXM29) [side 1] + 0.009898 dGTP (MNXM344) [side 2] + 0.009442 dCTP (MNXM360) [side 2] + 0.325996 L-glutamine (MNXM37) [side 1] + 0.013091 dTTP (MNXM394) [side 2] + 20.704451 ATP (MNXM3) [side 1] + 0.017486 Sphingomyelin (homo sapiens) (MNXM5930) [side 1] + 0.020401 cholesterol (MNXM726122) [side 1] + 0.154463 phosphatidylcholine(1+) (MNXM726687) [side 1] + 0.286078 L-isoleucine (MNXM728337) [side 1] + 0.011658 Cardiolipin (MNXM731145) [side 1] + 0.392525 L-serine (MNXM737787) [side 1] + 0.046571 L-cysteine (MNXM738068) [side 1] + 0.153018 L-methionine (MNXM738804) [side 1] + 0.35926 L-arginine (MNXM739527) [side 1] + 0.385872 L-glutamate (MNXM741173) [side 1] + 0.013306 L-tryptophan (MNXM741553) [side 1] + 0.259466 L-phenylalanine (MNXM741664) [side 1] + 0.159671 L-tyrosine (MNXM76) [side 1] + 20.650823 H2O (WATER) [side 1]
Not balanced or not checked. Transport between compartments.

The same reaction in each source database:
- BiGG BIOMASS_reaction (Generic Human Biomass Reaction): 20.650823 ADP C10H12N5O10P2 [cytosol] + 20.650823 H+ [cytosol] + 20.650823 Phosphate [cytosol] = BIOMASS [cytosol] + 0.505626 L-Alanine [cytosol] + 0.35926 L-Arginine [cytosol] + 0.279425 L-Asparagine [cytosol] + 0.352607 L-Aspartate [cytosol] + 20.704451 ATP C10H12N5O13P3 [cytosol] + 0.039036 CTP C9H12N3O14P3 [cytosol] + 0.046571 L-Cysteine [cytosol] + 0.275194 D-Glucose 6-phosphate [cytosol] + 0.325996 L-Glutamine [cytosol] + 0.385872 L-Glutamate [cytosol] + 0.538891 Glycine [cytosol] + 0.036117 GTP C10H12N5O14P3 [cytosol] + 20.650823 H2O H2O [cytosol] + 0.126406 L-Histidine [cytosol] + 0.286078 L-Isoleucine [cytosol] + 0.545544 L-Leucine [cytosol] + 0.592114 L-Lysine [cytosol] + 0.153018 L-Methionine [cytosol] + 0.259466 L-Phenylalanine [cytosol] + 0.412484 L-Proline [cytosol] + 0.392525 L-Serine [cytosol] + 0.31269 L-Threonine [cytosol] + 0.013306 L-Tryptophan [cytosol] + 0.159671 L-Tyrosine [cytosol] + 0.053446 UTP C9H11N2O15P3 [cytosol] + 0.352607 L-Valine [cytosol] + 0.020401 Chsterol c [cytosol] + 0.011658 Cardiolipin (homo sapiens) [cytosol] + 0.023315 Phosphatidylinositol (homo sapiens) [cytosol] + 0.154463 Phosphatidylcholine (homo sapiens) [cytosol] + 0.055374 Phosphatidylethanolamine (homo sapiens) [cytosol] + 0.002914 Phosphatidylglycerol (homo sapiens) [cytosol] + 0.005829 Phosphatidylserine (homo sapiens) [cytosol] + 0.017486 Sphingomyelin (homo sapiens) [cytosol] + 0.013183 DATP C10H12N5O12P3 [nucleus] + 0.009442 DCTP C9H12N3O13P3 [nucleus] + 0.009898 DGTP C10H12N5O13P3 [nucleus] + 0.013091 DTTP C10H13N2O14P3 [nucleus]
